iEC1344_C: penicillin breakdown
Organism: Escherichia coli C
2 reactions and 4 genes.
The model file names no subsystems; reactions are grouped by the subsystem or pathway that their identifiers have in BiGG, VMH, KEGG or MetaCyc, so a group may be only a fragment of its pathway.

- Penicillin G [extracellular space] <-> Penicillin G [periplasm]. Penicillin transport via outer membrane porin, encoded by PhoE [locus_3116] or OmpF [locus_274] or OmpN [locus_4249] or OmpC [locus_1413]. MetaNetX MNXR102484.
- 6 Aminopenicillanic acid [extracellular space] <-> 6 Aminopenicillanic acid [periplasm]. 6 aminopenicillanic acid transport via outer membrane porin, encoded by PhoE [locus_3116] or OmpF [locus_274] or OmpN [locus_4249] or OmpC [locus_1413]. MetaNetX MNXR95094.

Genes: PhoE, OmpF, OmpN, OmpC